Reaction: 1,2-Diacyl-sn-glycerol (1,2-di-(9Z)-octadecenoyl, 18:1(9Z)/18:1(9Z)) (MNXM145565) + 1-hexadecanoyl,2-(9Z)-octadecenoyl-sn-glycerol 3-phosphate (MNXM145699) = Triacylglycerol (18:1(9Z)/18:1(9Z)/18:1(9Z)) (MNXM145932) + 1-hexadecanoyl-sn-glycero-3-phosphate (MNXM732965)
Not balanced or not checked.

The same reaction in each source database:
- BiGG: 1-hexadecanoyl-sn-glycerol 3-phosphate + Triacylglycerol (18:1(9Z)/18:1(9Z)/18:1(9Z)) = 1,2-Diacyl-sn-glycerol (1,2-di-(9Z)-octadecenoyl, 18:1(9Z)/18:1(9Z)) + 1-hexadecanoyl,2-(9Z)-octadecenoyl-sn-glycerol 3-phosphate

Names: Phospholipid: diacylglycerol acyltransferase (18:1(9Z))

Source identifiers: BiGG PLDAGAT1819Z1819Z1819Z1
MetaNetX MNXR102960
